# benzpyrene,NADPH:oxygen oxidoreductase (RH-hydroxylating or -epoxidizing)
KEGG reaction R07081

Equation
Benzo[a]pyrene + NADPH + Oxygen + H+ <=> Benzo[a]pyrene-4,5-oxide + NADP+ + H2O

Compounds
  H2O (C00001, H2O)
  NADPH (C00005, C21H30N7O17P3)
  NADP+ (C00006, C21H29N7O17P3)
  Oxygen (C00007, O2)
  H+ (C00080, H)
  Benzo[a]pyrene (C07535, C20H12)
  Benzo[a]pyrene-4,5-oxide (C14851, C20H12O)

Substrate-product pairs
  NADPH / NADP+ (RC00001)
  Benzo[a]pyrene / Benzo[a]pyrene-4,5-oxide (RC01444)

Pathways
  Metabolism of xenobiotics by cytochrome P450 (map00980)

Enzymes
  unspecific monooxygenase (EC 1.14.14.1)
  (EC 1.14.14.-)

Orthologs
  cytochrome P450 family 1 subfamily A1 (CYP1A1, K07408): human CYP1A1
  cytochrome P450 family 1 subfamily B1 (CYP1B1, K07410): human CYP1B1
  cytochrome P450 family 3 subfamily A4 (CYP3A4, K17689): human CYP3A4
  cytochrome P450 family 2 subfamily C9 (CYP2C9, K17719): human CYP2C9

Comment
  CYP1A1, CYP1B1, CYP2C9, CYP3A4
